Organism: Saccharomyces cerevisiae S288C
EC: 5.1.3.15
General function: Involved in isomerase activity
Specific function: Catalyzes the interconversion between the alpha and beta anomers from at least three hexose 6-phosphate sugars (Glc6P, Gal6P, and Man6P)

## Pathways
Glycolysis / Gluconeogenesis (ec00010)

## Metabolites
Beta-D-Glucose 6-phosphate; Glucose 6-phosphate

## Gene Ontology
Function: isomerase activity; catalytic activity; binding; carbohydrate binding
Process: primary metabolic process; carbohydrate metabolic process; metabolic process

## References
PMID 9169872, PMID 14562106, PMID 18407956, PMID 16857670

Protein: Glucose-6-phosphate 1-epimerase (YMR099C, UniProt Q03161); also called D-hexose-6-phosphate mutarotase